Curated lipid reactions of one Mycobacterium tuberculosis H37Rv enzyme (SwissLipids):

1. H+ + D-glyceraldehyde 3-phosphate + pyruvate => CO2 + 1-deoxy-D-xylulose 5-phosphate (RHEA:12606)

The entry described above is dxs (1-deoxy-D-xylulose-5-phosphate synthase, P9WNS3), Mycobacterium tuberculosis H37Rv.